# ESPL1
Organism: Homo sapiens
Identifier: Q14674
Protein name: Separin

Regulation collected from pathway and interaction resources:
CDK1 (Cyclin-dependent kinase 1) inhibits ESPL1 [HINT, HPRD, PhosphoPoint, PhosphoSite, REACH, SIGNOR, SPIKE, Sparser, iPTMnet, phosphoELM; PMID 15989971, 34290405, 11747808, 12771378, 16868023, 17484111, 21743463, 25921067, 22870341]
PTTG1 (Securin) inhibits ESPL1 [HINT, KEGG-MEDICUS, SIGNOR, SPIKE, Wang; PMID 15880121, 19117984, 24781523, 26496610, 33961781, 34290405, 15737063, 15678131]
CCNB1 (G2/mitotic-specific cyclin-B1) acts on ESPL1 [HINT, REACH, Sparser; PMID 24781523, 34290405, 25921067]
MAPK1 (Mitogen-activated protein kinase 1) inhibits ESPL1 [HPRD, PhosphoNetworks, PhosphoSite, SIGNOR, iPTMnet, phosphoELM; PMID 11747808]
PLK1 (Serine/threonine-protein kinase PLK1) inhibits ESPL1 [HPRD, PhosphoSite, SIGNOR, iPTMnet, phosphoELM; PMID 17974570]
Signalling regulators without a cited paper, each acts on ESPL1: ATR [iPTMnet]; CAMK2A, PRKACA [PhosphoSite, iPTMnet, phosphoELM]
Signalling regulators without a cited paper, each inhibits ESPL1: PTTG2 [KEGG, KEGG-MEDICUS, Wang]
Phosphorylation at Ser1126 by CDK1 [HPRD, KEA, PhosphoSite, REACH, SIGNOR, Sparser, phosphoELM; PMID 11747808, 22870341, 25921067, 34290405]; MAPK1 [HPRD, KEA, PhosphoNetworks, PhosphoSite, SIGNOR, phosphoELM; PMID 11747808]
Phosphorylation at Thr1363 by PLK1 [PhosphoSite, SIGNOR; PMID 17974570]
Phosphorylation at Ser1399 by PLK1 [HPRD, PhosphoSite, SIGNOR, phosphoELM; PMID 17974570]
Phosphorylation at Ser1501 by CAMK2A [PhosphoSite, phosphoELM]; PRKACA [PhosphoSite, phosphoELM]
Phosphorylation at Ser1660 by ATM [PhosphoSite]
Binding partners, no direction known: CKS2 [SPIKE; PMID 15989971]

Intercellular roles and location: intracellular, transmembrane